Brassinosteroid mediated cell wall remodeling
Brassinosteroid Mediated Cell Wall Remodeling in Grasses under Abiotic Stress. Xiaolan Rao, et al. Front Plant Sci. 2017;8:806. PMC5434148, F1

Brassinosteroid mediated cell wall remodeling. Models of the BR signaling pathway are drawn based on the information from rice (). Activated and repressed reactions are represented by arrows and blunt-ended lines, respectively. Negative regulators (GSK and 14-3-3) are in the shape of stars. Phosphorylation and de-phosphorylation are represented by “+P” and “-P,” respectively. Direct and indirect regulation are represented by solid and dashed lines, respectively.
